Signed signalling graph, receptors to effectors. Organism: Homo sapiens.

ATP inhibits (-) TRPM4; ABCC8
TRPM4 activates (+) Ion channel
GCG activates (+) GLP1R
GLP1R activates (+) GNAS
calcium atom activates (+) CAMK2A
CAMK2A (any of CAMK2A, CAMK2B, CAMK2D, CAMK2G) activates (+) Neurogenesis
acetylcholine activates (+) CHRM3
CHRM3 activates (+) GNA11
fatty acid activates (+) FFAR1
FFAR1 activates (+) GNA11
GIP activates (+) GPR119
GPR119 activates (+) GNAS
ADCYAP1 activates (+) ADCYAP1R1
ADCYAP1R1 activates (+) GNAS; GNA11
GNAS activates (+) ADCY1
ADCY1 (any of ADCY1, ADCY2, ADCY3, ADCY5, ADCY6, ADCY7, ADCY8, ADCY9, ADCY4) activates (+) 3',5'-cyclic AMP
3',5'-cyclic AMP activates (+) PRKACA; RAPGEF4
RAPGEF4 activates (+) RYR2; RIMS2 PCLO
RAPGEF4 inhibits (-) ABCC8
RIMS2 PCLO activates (+) RAB3A
RAB3A activates (+) Exocytosis
RYR2 activates (+) calcium atom
PRKACA (any of PRKACA, PRKACB, PRKACG) activates (+) CREB3; CACNA1C; ITPR3; PDX1
PRKACA (any of PRKACA, PRKACB, PRKACG) inhibits (-) ABCC8
ABCC8 activates (+) Transport
PDX1 activates (+) INS
CACNA1C (any of CACNA1C, CACNA1D, CACNA1F, CACNA1S) activates (+) Calcium channel
CREB3 (any of CREB3, CREB1, ATF2, ATF6B, CREB3L4, ATF4, CREB3L2, CREB3L3, CREB3L1, CREB5) activates (+) INS
INS activates (+) Glucose metabolism
Cholecystokinin-8 activates (+) CCKAR
CCKAR activates (+) GNA11
GNA11 (any of GNA11, GNAQ) activates (+) PLCB1
PLCB1 (any of PLCB1, PLCB2, PLCB3, PLCB4) activates (+) 1D-myo-inositol 1,4,5-trisphosphate; diglyceride
diglyceride activates (+) PRKCA
PRKCA (any of PRKCA, PRKCB, PRKCG) activates (+) Angiogenesis / Adaptive immunity / Biological rhythms
1D-myo-inositol 1,4,5-trisphosphate activates (+) ITPR3
ITPR3 activates (+) calcium atom

Genes (59): ABCC8, ADCY1, ADCY2, ADCY3, ADCY4, ADCY5, ADCY6, ADCY7, ADCY8, ADCY9, ADCYAP1, ADCYAP1R1, ATF2, ATF4, ATF6B, CACNA1C, CACNA1D, CACNA1F, CACNA1S, CAMK2A, CAMK2B, CAMK2D, CAMK2G, CCKAR, CHRM3, CREB1, CREB3, CREB3L1, CREB3L2, CREB3L3, CREB3L4, CREB5, FFAR1, GCG, GIP, GLP1R, GNA11, GNAQ, GNAS, GPR119, INS, ITPR3, PCLO, PDX1, PLCB1, PLCB2, PLCB3, PLCB4, PRKACA, PRKACB, PRKACG, PRKCA, PRKCB, PRKCG, RAB3A, RAPGEF4, RIMS2, RYR2, TRPM4

Pathway: Insulin secretion